MNXR165043: reaction in the MetaNetX namespace

Reaction: FADH2 (MNXM1105762) + 2,6-dichlorobenzoquinone (MNXM164089) + H(+) (MNXM1) = FAD (MNXM1364149) + 2,6-dichlorohydroquinone (MNXM2466)
Mass and charge balanced.

The same reaction in each source database:
- MetaCyc RXN-20722: 2,6-dichlorohydroquinone + FAD + 2 H+ <= 2,6-dichloro-1,4-benzoquinone + FADH2
